MNXR119158: reaction in the MetaNetX namespace

Reaction: L-homocysteine + 2-aminoprop-2-enoate = L,L-cystathionine
Mass and charge balanced.
Compounds:
- L-homocysteine (MNXM123; chebi:58199), C4H9NO2S, charge 0, SMILES [NH3+][C@@H](CCS)C(=O)[O-]
- 2-aminoprop-2-enoate (MNXM734499; chebi:76565), C3H5NO2, charge 0, SMILES C=C([NH3+])C(=O)[O-]
- L,L-cystathionine (MNXM319; chebi:58161), C7H14N2O4S, charge 0, SMILES [NH3+][C@@H](CCSC[C@H]([NH3+])C(=O)[O-])C(=O)[O-]

The same reaction in each source database:
- MetaCyc RXN-15131: L-cystathionine => 2-aminoprop-2-enoate + L-homocysteine
- Rhea 43020: L,L-cystathionine = L-homocysteine + 2-aminoprop-2-enoate
- ModelSEED rxn42332: L-Cystathionine = Homocysteine + Dehydroalanine
